Molybdopterin biosynthesis in Bacillus cereus (strain ATCC 10987 / NRS 248)

Class: Cofactor biosynthesis

Member: Cyclic pyranopterin monophosphate synthase, gene moaC (BCE_4865), UniProt Q72Z05, EC 4.6.1.17
  (8S)-3',8-cyclo-7,8-dihydroguanosine 5'-triphosphate = cyclic pyranopterin phosphate + diphosphate [RHEA:49580]
  Evidence for the pathway: by sequence model
